Cela2a (MGI:MGI:95316)
GO-CAM causal activity model. Organism: Mus musculus.

Annotated activities:
- PR:000037245 acts causally upstream of or within proteolysis (occurs in epidermis) [mutant phenotype: PMID 20179351]
- PR:000037245 acts causally upstream of or within establishment of skin barrier [mutant phenotype: PMID 20179351]
- PR:000037245 has serine hydrolase activity; occurs in epidermis [direct assay: PMID 20179351]
- Cela2a has serine hydrolase activity [sequence orthology: GO_REF:0000008]
Other statements:
- Cela2a (located in keratohyalin granule) [sequence orthology: GO_REF:0000008]